MNXR116982: theobromine N3-demethylase (NADH)

Reaction: formaldehyde (MNXM1364673) + NAD(P) (MNXM137) + 7-methylxanthine (MNXM628) + H2O (WATER) = NAD(P)H (MNXM162231) + O2 (MNXM735438) + theobromine (MNXM905)
Not balanced or not checked.
Compounds:
- formaldehyde (MNXM1364673; chebi:16842), CH2O, charge 0, SMILES [H]C([H])=O
- NAD(P) (MNXM137; metacycM:NAD-P-OR-NOP), C21H25N7O14P2*, charge -1, SMILES [*]O[C@@H]1[C@H](O)[C@@H](COP(=O)([O-])OP(=O)([O-])OC[C@H]2O[C@@H]([N+]3=CC=CC(C(N)=O)=C3)[C@H](O)[C@@H]2O)O[C@H]1N1C=NC2=C(N)N=CN=C21
- 7-methylxanthine (MNXM628; chebi:48991), C6H6N4O2, charge 0, SMILES CN1C=NC2=C1C(=O)NC(=O)N2
- H2O (WATER; mnx:WATER), H2O, charge 0, SMILES [H]O[H]
- NAD(P)H (MNXM162231; metacycM:NADH-P-OR-NOP), C21H26N7O14P2*, charge -2, SMILES [*]O[C@@H]1[C@H](O)[C@@H](COP(=O)([O-])OP(=O)([O-])OC[C@H]2O[C@@H](N3C=CCC(C(N)=O)=C3)[C@H](O)[C@@H]2O)O[C@H]1N1C=NC2=C1N=CN=C2N
- O2 (MNXM735438; chebi:15379), O2, charge 0, SMILES O=O
- theobromine (MNXM905; chebi:28946), C7H8N4O2, charge 0, SMILES CN1C=NC2=C1C(=O)NC(=O)N2C
EC numbers: 1.14.13.179 (methylxanthine N(3)-demethylase)

The same reaction in each source database:
- MetaCyc RXN-11516 (theobromine N3-demethylase (NADH)): theobromine + NAD(P)H + dioxygen + H+ => 7-methylxanthine + NAD(P)+ + formaldehyde + H2O
- ModelSEED rxn43164 (theobromine N3-demethylase (NADH)): O2 + H+ + Theobromine + NADH-P-OR-NOP = H2O + Formaldehyde + 7-Methylxanthine + NAD-P-OR-NOP
